From degrader to producer: reversing the gallic acid metabolism of Pseudomonas putida KT2440
From degrader to producer: reversing the gallic acid metabolism of Pseudomonas putida KT2440. Felipe M. S. Dias, et al. Int Microbiol. 2022 Nov 11 ;26(2):243-255. PMC9649394, F1

Metabolic routes that could be expressed in P. putida for the production of GA (dashed arrows) with heterologous genes, all depending on the availability of intermediates from the Shikimate Pathway of P. putida KT2440 metabolism (full arrows). The metabolites and other molecules are: 3HB, 3-Hydroxybenzoate; 4HB, 4-Hydroxybenzoate; ADP, Adenosine diphosphate; ATP, Adenosine triphosphate; CHO, Chorismate; DHAP, 3-Deoxy-D-arabino-heptulosonate 7-phosphate; DHQ, 3-Dehydroquinate; DHS, 3-Dehydroshikimate; E4P, Eryhtrose-4-Phosphate; EPSP, 5-enolpyruvylshikimate-3-phosphate; GA, Gallic acid; NADP, Nicotinamide adenine dinucleotide phosphate; NADPH, Reduced form of NADP; O2, Oxygen; PCA, Protocatechuate; PEP, Phosphoenolpyruvate; PYR, Pyruvate; S3P, Shikimate-3-Phosphate; SHI, Shikimate. The enzymes are: AroA, 3-phosphoshikimate 1-carboxyvinyltransferase; AroB, 3-dehydroquinate synthase; AroC, Chorismate synthase; AroD, 3-dehydroquinate dehydratase; AroE, Shikimate dehydrogenase; AroF, AroG and AroH: Phospho-2-dehydro-3-deoxyheptonate aldolases inhibited by tyrosine, phenylalanine and tryptophan, respectively; AroK/AroL, Shikimate kinases; AroZ, 3-dehydroshikimate dehydratase of Klebsiella baumannii; MobA, 3-hydroxybenzoate 4-monooxygenase of Comamonas testosterone; PobA and PobA*, p-hydroxybenzoate hydroxylase of Pseudomonas aeruginosa and its mutated version (Tyr385Phe), respectively; QuiC, 3-dehydroshikimate dehydratase of Acinetobacter baumannii; UbiC, Chorismate pyruvate lyase of Escherichia coli; XanB2, Chorismatase of Xanthomonas campestris pv. campestri
